MNXR198003: reaction in the MetaNetX namespace

Reaction: sparteine (MNXM1108467) = cytisine (MNXM1364351)
Not balanced or not checked.
Compounds:
- sparteine (MNXM1108467; chebi:28827), C15H26N2, charge 0, SMILES C1CCN2C[C@@H]3C[C@@H](CN4CCCC[C@@H]34)[C@H]2C1
- cytisine (MNXM1364351; chebi:4055), C11H14N2O, charge 0, SMILES O=C1C=CC=C2[C@H]3CNC[C@H](C3)CN12

The same reaction in each source database:
- KEGG R08420: (-)-Sparteine <=> Cytisine
